Curated chemical-gene interactions, Comparative Toxicogenomics Database
Organism: Mus musculus

The compound results in increased stability of mRNA:
- Cyp2a5 (PMID 12754101)

The compound affects the localization of protein:
- Hnrnpa1 (PMID 12754101)

The compound results in decreased phosphorylation of protein:
- Polr2a (PMID 24102143)

Interactions in context:
- the compound inhibits the reaction [[Tetrachlorodibenzodioxin binds to and results in increased activity of AHR protein] which results in increased expression of CYP1A1 mRNA] (PMID 12917420)
- the compound inhibits the reaction [Cryptoxanthins promotes the reaction [Zinc Sulfate results in increased expression of CASP3 mRNA]] (PMID 18636177)
- the compound inhibits the reaction [[CSF1 protein co-treated with TNFSF11 protein co-treated with Cryptoxanthins] promotes the reaction [Zinc Sulfate results in increased expression of CASP3 mRNA]] (PMID 18636177)
- the compound inhibits the reaction [[CSF1 protein co-treated with TNFSF11 protein co-treated with Zinc Sulfate] promotes the reaction [Cryptoxanthins results in increased expression of CASP3 mRNA]] (PMID 18636177)
- the compound inhibits the reaction [Genistein promotes the reaction [[Zinc Sulfate co-treated with CSF1 protein co-treated with TNFSF11 protein] results in increased expression of CASP3 mRNA]] (PMID 17295206)
- the compound inhibits the reaction [Genistein promotes the reaction [Zinc Sulfate results in increased expression of CASP3 mRNA]] (PMID 17295206)
- the compound inhibits the reaction [Zinc Sulfate promotes the reaction [Cryptoxanthins results in increased expression of CASP3 mRNA]] (PMID 18636177)
- the compound inhibits the reaction [Cryptoxanthins results in increased expression of COL1A1 mRNA] (PMID 15962303)
- the compound affects the reaction [HNRNPA1 protein binds to CYP2A5 mRNA] (PMID 12754101)
- the compound inhibits the reaction [Hemin results in increased activity of HMOX1 protein] (PMID 16109301)
- the compound inhibits the reaction [Hemin results in increased expression of HMOX1 mRNA] (PMID 16109301)
- the compound inhibits the reaction [Hemin results in increased expression of HMOX1 protein] (PMID 16109301)
- the compound inhibits the reaction [IFNB1 protein promotes the reaction [NELFA protein binds to IFIT1 promoter]] (PMID 23589332)
- the compound inhibits the reaction [IFNB1 protein promotes the reaction [NELFA protein binds to ISG15 promoter]] (PMID 23589332)
- the compound inhibits the reaction [IFNB1 protein promotes the reaction [NELFA protein binds to MX1 promoter]] (PMID 23589332)
- the compound inhibits the reaction [deoxynivalenol promotes the reaction [Lipopolysaccharides results in increased secretion of IL6 protein]] (PMID 11295263)
- the compound inhibits the reaction [Lipopolysaccharides results in increased expression of IL6 mRNA] (PMID 12185005)
- the compound inhibits the reaction [Cadmium Chloride results in increased expression of MT1 mRNA] (PMID 15142038)
- the compound inhibits the reaction [Zinc Sulfate results in increased expression of MT1 mRNA] (PMID 15142038)
- the compound inhibits the reaction [Dexamethasone affects the localization of NR3C1 protein] (PMID 21569845)
- the compound inhibits the reaction [Zinc Sulfate results in increased expression of RGN mRNA] (PMID 18327666)
- the compound inhibits the reaction [Cryptoxanthins results in increased expression of RUNX2 mRNA] (PMID 15962303)
- the compound inhibits the reaction [Zinc Sulfate results in increased expression of RUNX2 mRNA] (PMID 18327666)
- the compound inhibits the reaction [Cadmium Chloride results in increased expression of SLC30A1 mRNA] (PMID 15142038)
- the compound inhibits the reaction [Zinc Sulfate results in increased expression of SLC30A1 mRNA] (PMID 15142038)
- the compound affects the reaction [Lipopolysaccharides results in increased expression of TNF mRNA] (PMID 12185005)
- the compound inhibits the reaction [deoxynivalenol promotes the reaction [Lipopolysaccharides results in increased secretion of TNF protein]] (PMID 11295263)
- the compound inhibits the reaction [Zinc Sulfate results in increased expression of TNFSF11 mRNA] (PMID 18327666)

Effects on cell and tissue processes:
- the compound inhibits the reaction [Dexamethasone results in increased apoptotic process], in Thymus Gland, Hematopoietic Stem Cells (PMID 21569845)
- the compound results in decreased DNA-templated transcription, in Zygote (PMID 36085230)
- the compound inhibits the reaction [Vitamin A results in increased positive regulation of retinoic acid receptor signaling pathway], in Embryo, Mammalian, Fibroblasts, Cell Line (PMID 26820057)

Compound: Dichlororibofuranosylbenzimidazole (MeSH D004004)
